Insulin relaxes bladder via PI3K/AKT/eNOS pathway activation in mucosa: unfolded protein response-dependent insulin resistance as a cause of obesity-associated overactive bladder
Insulin relaxes bladder via PI3K/AKT/eNOS pathway activation in mucosa: unfolded protein response-dependent insulin resistance as a cause of obesity-associated overactive bladder. Luiz O Leiria, et al. J Physiol. 2013 May 1;591(Pt 9):2259-2273. PMC3650693, Figure 8

A, insulin binds to insulin receptor (IR) in the mucosal layer triggering the canonical signalling pathway of insulin that in turns activates the PI3K/AKT/eNOS signalling pathway promoting nitric oxide (NO) release from mucosa to relax the detrusor smooth muscle via cGMP production. B, insulin-resistant bladder exhibits ER stress characterized by increased TRIB3 levels that causes AKT inactivation in bladder mucosa. The downstream signalling pathway to AKT is impaired in mucosa from obese mice resulting in reduced NO release and cGMP production and reduced detrusor relaxation. IRS, insulin receptor substrate.

Possible Homo sapiens genes, matched automatically to the figure's text: PIK3CD, PIK3CG, AKT3, PIK3R4, AKT2, PIK3R3, NOS3, PIK3CA, AKT1, PIK3CB, PIK3R6, PIK3R5, IRS1, IRS2
